superpathway of allantoin degradation in plants

Organisms with evidence: Glycine max, Chlamydomonas reinhardtii, Arabidopsis thaliana, Cicer arietinum, Phaseolus vulgaris, Robinia pseudoacacia
Source: PlantCyc 17.0

Identifier: URDEGR-PWY
Pathway class: Allantoin Degradation
Sub-pathways: urea degradation II; allantoin degradation to glyoxylate II; allantoin degradation to glyoxylate I
Expected taxonomic range: Viridiplantae
References: PMID 7864371, 16317038, 15020640, 11161040, 1910298, 10860551

Summary:
General Background The ureides allantoin and allantoate are the major nitrogenous compounds synthesized in root nodules of ureide exporting legumes, such as soybean, during nitrogen fixation. Synthesized ureides are transported from root nodules via the xylem to shoots, where they are rapidly degraded. The products of ureide catabolism are re-assimilated and utilized in nitrogen metabolism. Early reports about allantoin degradation in Glycine max found that different cultivars were utilizing different routes [PMID 16664492, 16664133, 16665292, 16666035, 10944160]. However, a later study concluded that the previous investigations may have been misled by side effects of the enzyme inhibitor used, and that both cultivars were utilizing the same degradation pathway. In both cases the route from allantoate to S-(-)-ureidoglycolate involved the production of ammonia, while urea was produced later in the pathway, by ureidoglycolate urea-lyase (EC 4.3.2.3) [PMID 15020640]. The later activity was also described in Cicer arietinum (chickpea), an amide transporter [PMID 11161040]. These conclusions were supported by the isolation of allantoate amidohydrolase and ureidoglycolate amidohydrolase from Phaseolus vulgaris [PMID 17594111, 16333637]. On the other hand, a conflicting report of ammonia-producing conversion of S-(-)-ureidoglycolate to glyoxylate by ureidoglycolate amidohydrolase (EC 3.5.3.19) in Phaseolus vulgaris has been reported [PMID 1910298]. Complicating things further, an allantoicase (EC 3.5.3.4) has been purified from the green alga Chlamydomonas reinhardtii, suggesting the existence of additional allantoin degradation routes in green algae [PMID 10860551]. Summary There is some uncertainty about the ureide degradation pathway in nitrogen fixing plants, since several routes are possible. The general scheme of the pathway is the degradation of S-allantoin via allantoate to S-(-)-ureidoglycolate, which is degraded futher into glyoxylate. However, there are two possible routes leading from allantoate to S-(-)-ureidoglycolate, and there are two possible routes from S-(-)-ureidoglycolate to glyoxylate: each of these two steps can be performed by enzyme(s) that liberate the nitrogen as either ammonia or urea. The ammonia-producing enzymes are allantoate amidohydrolase (EC 3.5.3.9), which converts allantoate to S-(-)-ureidoglycolate via a (-)-ureidoglycine, and ureidoglycolate amidohydrolase (EC 3.5.3.19), which converts S-(-)-ureidoglycolate to glyoxylate. The urea-producing enzymes are allantoicase (EC 3.5.3.4), which converts allantoate directly to S-(-)-ureidoglycolate, and ureidoglycolate urea-lyase (EC 4.3.2.3), which converts S-(-)-ureidoglycolate to glyoxylate.

Reactions in order:
[urea degradation II]
1. 2 H+ + urea + H2O => 2 ammonium + CO2 (EC 3.5.1.5; UREASE-RXN)
   enzyme: urease [Glycine max], encoded by G-821; evidence: PMID 7907165. Note: Eu4 encoded urease is the ubiquitous (metabolic) urease of soybean.
   enzyme: urease [Arabidopsis thaliana], encoded by AT1G67550
[allantoin degradation to ureidoglycolate II (ammonia producing)]
2. (S)-(+)-allantoin [out] + H+ [out] => (S)-(+)-allantoin [in] + H+ [in] (TRANS-RXN0-444)
   no enzyme is linked to this step in the database
3. (S)-(+)-allantoin + H2O => H+ + allantoate (EC 3.5.2.5; ALLANTOINASE-RXN)
   enzyme: allantoinase [Robinia pseudoacacia], encoded by RpALN. Note: A cDNA encoding the enzyme allantoinase (allantion amidohydrolase) was isolated screening a cDNA library of black locust (Robinia pseudacacia) seedlings. The function of the enzyme was confirmed via genetic complementation of a yeast mutant deficient in allantoin hydrolysis. The gene was highly expressed in the cambial region of the tree as well as in spring and fall, which has been discussed as indication for the involvement of this enzyme in nitrogen mobilization (Yang et al. 2004 - 14976234).
   enzyme: allantoinase [Glycine max], gene not recorded; located in endoplasmic reticulum; evidence: PMID 8290630. Note: This enzyme is heat stable.
   enzyme: allantoinase [Arabidopsis thaliana], encoded by AT4G04955
4. 2 H+ + allantoate + H2O => (S)-ureidoglycine + ammonium + CO2 (EC 3.5.3.9; ALLANTOATE-DEIMINASE-RXN)
   enzyme: allantoate amidohydrolase [Arabidopsis thaliana], encoded by AT4G20070; evidence: PMID 16496096, 19935661, 18065556. Note: The cDNA encoding allantoate amidohydrolase was isolated from Arabidopsis thaliana. The enzyme was initially reported to catalyzes the conversion of allantoate to yield (S)-ureidoglycolate via a (-)-ureidoglycine, but a later study showed that the enzyme catalyzes only the first part - conversion of allantoate to a (-)-ureidoglycine The function of the gene was confirmed by complementation of Saccharomyces cerevisiae YIR029W mutants, blocked in allantoate degradation. Mutants with T-DNA insertions in AT4G20070, the gene encoding the enzyme, showed normal growth on standard medium, but growth was completely blocked when the sole N source was allantoin. The enzyme was expressed in all tissues indicating a vital role in metabolism. It was proposed that the enzyme is involved in the purine salvage pathway through ureide biosynthesis and degradation. The gene was subsequently cloned, expressed in planta in the form of several StrepII-tagged variants, and highly purified from leaf extracts. The enzyme requires Mn2+ and exists as a homodimer.
   enzyme: allantoate amidohydrolase [Phaseolus vulgaris], gene not recorded; activated by phenylhydrazine (allosteric); inhibited by EDTA; evidence: PMID 17594111. Note: An allantoate degrading enzyme has been partially purified from developing fruits of Phaseolus vulgaris, and is the first such enzyme to be purified from a plant. The enzyme, which was purified 22-fold, produced ammonia and not urea, suggesting that it is an allantoate amidohydrolase. Surprisingly, ammonia was found in low amounts, about 10% of the amount of (S)-ureidoglycolate produced. The reason for this in not known. Enzymatic activity depended on phenylhydrazine,which acted as an activator at low concentrations. EDTA inhibited activity completely, and this inhibition was reversed by manganese, suggesting Mn2+ is a cofactor.
   enzyme: allantoate amidohydrolase [Glycine max], gene not recorded; evidence: PMID 10944160, 15020640. Note: As part of the allantoin degradation pathway, allantoate can be converted to S-(-)-ureidoglycolate in two routes. In one route (EC 3.5.3.4) the nitrogen is liberated as urea and in the other (EC 3.5.3.9) it is liberated as ammonia (the later route is performed in two steps, via the intermediate a (-)-ureidoglycine). There has been an ongoing debate which of these routes are used by plants, and specifically by Glycine max. Early reports found that different cultivars were utilizing different routes [PMID 16664492, 16664133, 16665292, 16666035, 10944160]. However, a later study concluded that the previous investigations may have been misled by side effects of the enzyme inhibitor used, and that both cultivars were utilizing the same degradation pathway. In both cases the route from allantoate to S-(-)-ureidoglycolate involved the production of ammonia, while urea was produced later in the pathway, by the EC 4.3.2.3.
5. (S)-ureidoglycine + H2O => (S)-ureidoglycolate + ammonium (EC 3.5.3.26; URUR-RXN)
   enzyme: ureidoglycine aminohydrolase [Arabidopsis thaliana], encoded by UGlyAH (AT4G17050); located in endoplasmic reticulum; evidence: PMID 19935661. Note: The UGlyAH gene, encoding ureidoglycine aminohydrolase, has been discovered based on its functional association with the AT4G20070 gene and possession of a predicted ER targeting sequence. The gene was cloned, expressed and purified. The purified protein showed no activity with allantoate as substrate, but when combined with allantoate amidohydrolase, the ammonium release was accelerated, and stoichiometric amounts of (S)-ureidoglycolate were generated. When ureidoglycolate amidohydrolase was also added to the mixture, allantoate was completely hydrolyzed to glyoxylate and ammonia without a urea intermediate, confirming that UGlyAH encodes an enzyme that converts a (-)-ureidoglycine to (S)-ureidoglycolate.
[allantoin degradation to glyoxylate II]
6. 2 H+ + H2O + (S)-ureidoglycolate => 2 ammonium + CO2 + glyoxylate (EC 3.5.1.116; UREIDOGLYCOLATE-HYDROLASE-RXN)
   enzyme: ureidoglycolate amidohydrolase [Phaseolus vulgaris], gene not recorded; inhibited by glyoxylate (competitive), glycolate; evidence: PMID 1910298, 15627697. Note: As part of the allantoin degradation pathway, (S)-ureidoglycolate can be converted to glyoxylate in two routes. In one route (EC 3.5.3.19) the nitrogen is liberated as ammonia, and in the other (EC 4.3.2.3) it is liberated as urea. Both activities have been described in plants. Phaseolus vulgaris was shown to utilze the route that produces ammonia instead of urea. The enzyme catalyzing this reaction, ureidoglycolate amidohydrolase, was isolated from developing fruits and purified 48-fold. The enzyme requires Mn2+ and is located in peroxisomes. In the presence of Mn2+ the activity was stable up to temperatures of 60 degrees C. The enzyme was subsequently studies by other researchers, who found that it was a small enzyme with molecular mass of 13.5 kDa. This contradicts the earlier characterization of the enzyme, which described it as a 300 kDa enzyme.
   enzyme: ureidoglycolate amidohydrolase [Arabidopsis thaliana], encoded by AT5G43600; located in endoplasmic reticulum; evidence: PMID 19935661. Note: A candidate gene encoding a ureidoglycolate amidohydrolase in the Arabidopsis thaliana genome was identified by its similarity to the AT4G20070 gene (encoding allantoate amidohydrolase) and its possession of an endoplasmic reticulum signal peptide. The AT5G43600 gene was cloned, expressed and purified. The purified enzyme was active in in vitro assays, hydrolyzing (S)-ureidoglycolate but not allantoate, and releasing 2 mol ammonia and 1 mol glyoxylate per mol (S)-ureidoglycolate. R-ureidoglycolate is not a substrate.
   enzyme: ureidoglycolate amidohydrolase [Glycine max], gene not recorded; evidence: PMID 16666035. Note: An enzyme complex was isolated from Glycine max, consisting of allantoate amidohydrolase and ureidoglycolate amidohydrolase. The authors found that no urea was produced by the enzyme, and thus proposed a new enzymatic activity for the conversion of S-(-)-ureidoglycolate to glyoxylate with concomitant production of ammonia - allantoate amidohydrolase. The enzyme had a Km of 85 micromolar for S-(-)-ureidoglycolate.
[allantoin degradation to ureidoglycolate I (urea producing)]
7. H2O + allantoate => (S)-ureidoglycolate + urea (EC 3.5.3.4; ALLANTOICASE-RXN)
   enzyme: allantoicase [Chlamydomonas reinhardtii], gene not recorded; evidence: PMID 10860551. Note: allantoicase from Chlamydomonas reinhardtii is the first such enzyme to be purified from a photosynthetic organism. The enzyme is a homohexamer, composed on three homodimers. It is able to accept both allantoate and S-(-)-ureidoglycolate as substrates, producing urea in both cases. Vmax with allantoate (225 U/mg) was nine times higher than with S-(-)-ureidoglycolate. In addition, allantoicase reaction with ureidoglycolate as substrate was competitively inhibited by allantoate (Ki 5 2 mM).
   follows step 3
[allantoin degradation to glyoxylate I]
8. (S)-ureidoglycolate => urea + glyoxylate (EC 4.3.2.3; UREIDOGLYCOLATE-LYASE-RXN)
   enzyme: ureidoglycolate urea-lyase [Cicer arietinum], gene not recorded; evidence: PMID 15020640, 11161040. Note: As part of the allantoin degradation pathway, (S)-ureidoglycolate can be converted to glyoxylate in two routes. In one route (EC 3.5.3.19) the nitrogen is liberated as ammonia, and in the other (EC 4.3.2.3) it is liberated as urea. Both activities have been described in plants. urea generation from (S)-ureidoglycolate has been described in Glycine max, a ureide transporter, and in Cicer arietinum (chickpea), an amide transporter (this entry). ureidoglycolate urea-lyase was isolated from Cicer arietinum. Activity was detected in all the tissues analyzed, but highest levels of specific activity were found in pods, from which it has been purified 1500-fold and characterized. The enzyme, which is a homohexamer, is extremely heat stable, and has maximum activity at temperature above 70 oC.
   enzyme: ureidoglycolate lyase [Phaseolus vulgaris], gene not recorded; activated by L-asparagine (allosteric); evidence: PMID 16333637. Note: ureidoglycolate lyase was purified from developing fruits of Phaseolus vulgaris (French bean), a ureide-transporting legume. The enzyme, which is a homohexamer of 240 kDa, was purified 280-fold to homogeneity. Activity exhibited hyperbolic Michaelian kinetics with a Km value for (S)-ureidoglycolate of 3.9 mM, and dependended of manganese and asparagine. The enzyme activity was detected in all tissues analyzed, but the highest levels were found in developing fruits.

Genes (7): G-821, AT1G67550, RpALN, AT4G04955, AT4G20070, UGlyAH, AT5G43600
